CTP biosynthesis via de novo pathway in Methanococcus maripaludis (strain C6 / ATCC BAA-1332)

Class: Pyrimidine metabolism

Sub-pathway: UDP from UMP (UMPK route)
Step 1 of 1: Uridylate kinase, gene pyrH (MmarC6_0525), UniProt A9A6R4, EC 2.7.4.22
  UMP + ATP = UDP + ADP [RHEA:24400]
  Regulation: Inhibited by UTP.
  Location: Cytoplasm
  Evidence for the pathway: by sequence model
